Possible Homo sapiens genes, matched automatically to the figure's text: AR, APC, CD28, CD4

Caption: Anti-tumor mechanisms of PD-1/PD-L1 blockade combining with other treatment regimens. (A) The primary mechanism of chemotherapy and irradiation in combination with ICB is to induced ICD, and thereby to promote the release of tumor antigen. Under the promotion of ICD, HMGB I translocated to improve antigen presentation and the following process of T cell activation. (B) The Fc structure of the monoclonal antibody of HER2 mediates the ADCC by binding with Fc receptor on the NK cells and promote the CD8-positive T cells infiltration. (C) Anti-angiogenic therapy acts on reshaping the disorder blood vessel and attenuating the hypoxic and acid TME. (D) PARPi inhibits the DNA damage repair by impeding the binding of PAPR on the broken DNA, and then induces the activation of IFN pathway and effector cells infiltration. (E) Hypomethylating agent prompts antigen presentation by upregulating the expression of MHC class I. (F) Androgen receptor antagonist inhibits the IL-10 release and Treg infiltrartion, and attracts effector T cells further.
Paper: Combinatorial Strategies With PD-1/PD-L1 Immune Checkpoint Blockade for Breast Cancer Therapy: Mechanisms and Clinical Outcomes. Dan Zheng, et al. Front Pharmacol. 2022;13:928369. PMC9355550, F2
Pathway figure: Combinatorial Strategies With PD-1/PD-L1 Immune Checkpoint Blockade for Breast Cancer Therapy: Mechanisms and Clinical Outcomes
